# hsa-miR-432
Organism: Homo sapiens
Identifier: MIMAT0002814

Regulation collected from pathway and interaction resources:
- HSF1 (Heat shock factor protein 1) induces transcription of hsa-miR-432 [TransmiR; PMID 25280995]